MNXR148579: UDP-N-acetyl-D-galactosamine:N-acetyl-D-galactosaminyl-1,3-D-galactosyl-1,4-D-galactosyl-1,4-D-glucosylceramide alpha-N-acetylgalactosaminyltransferase

Reaction: UDP-N-acetyl-alpha-D-galactosamine (MNXM1100890) + a globoside Gb4Cer (d18:1(4E)) (MNXM1104521) = UDP (MNXM1102128) + N-Acetyl-D-galactosaminyl-N-acetyl-D-galactosaminyl-1,3-D-galactosyl-1,4-D-galactosyl-1,4-D-glucosylceramide (MNXM1104414)
Not balanced or not checked.
Compounds:
- UDP-N-acetyl-alpha-D-galactosamine (MNXM1100890; chebi:67138), C17H25N3O17P2, charge -2, SMILES CC(=O)N[C@H]1[C@@H](OP(=O)([O-])OP(=O)([O-])OC[C@H]2O[C@@H](N3C=CC(=O)NC3=O)[C@H](O)[C@@H]2O)O[C@H](CO)[C@H](O)[C@@H]1O
- a globoside Gb4Cer (d18:1(4E)) (MNXM1104521; chebi:18259), C45H79N2O23*, charge 0, SMILES [*]C(=O)N[C@@H](CO[C@@H]1O[C@H](CO)[C@@H](O[C@@H]2O[C@H](CO)[C@H](O[C@H]3O[C@H](CO)[C@H](O)[C@H](O[C@@H]4O[C@H](CO)[C@H](O)[C@H](O)[C@H]4NC(C)=O)[C@H]3O)[C@H](O)[C@H]2O)[C@H](O)[C@H]1O)[C@H](O)/C=C/CCCCCCCCCCCCC
- UDP (MNXM1102128; chebi:58223), C9H11N2O12P2, charge -3, SMILES O=C1C=CN([C@@H]2O[C@H](COP(=O)([O-])OP(=O)([O-])[O-])[C@@H](O)[C@H]2O)C(=O)N1
- N-Acetyl-D-galactosaminyl-N-acetyl-D-galactosaminyl-1,3-D-galactosyl-1,4-D-galactosyl-1,4-D-glucosylceramide (MNXM1104414; keggC:C04925), C53H92N3O28*, charge 0, SMILES [*]C(=O)N[C@@H](CO[C@@H]1O[C@H](CO)[C@@H](O[C@@H]2O[C@H](CO)[C@H](O[C@H]3O[C@H](CO)[C@H](O)[C@H](O[C@@H]4O[C@H](CO)[C@H](O)[C@H](O[C@H]5O[C@H](CO)[C@H](O)[C@H](O)[C@H]5NC(C)=O)[C@H]4NC(C)=O)[C@H]3O)[C@H](O)[C@H]2O)[C@H](O)[C@H]1O)[C@H](O)/C=C/CCCCCCCCCCCCC
EC numbers: 2.4.1.88 (globoside alpha-N-acetylgalactosaminyltransferase)

The same reaction in each source database:
- KEGG R04182 (UDP-N-acetyl-D-galactosamine:N-acetyl-D-galactosaminyl-1,3-D-galactosyl-1,4-D-galactosyl-1,4-D-glucosylceramide alpha-N-acetylgalactosaminyltransferase): UDP-N-acetyl-D-galactosamine + Globoside <=> UDP + N-Acetyl-D-galactosaminyl-N-acetyl-D-galactosaminyl-1,3-D-galactosyl-1,4-D-galactosyl-1,4-D-glucosylceramide
